Curated chemical-gene interactions, Comparative Toxicogenomics Database
Organism: organism not stated

The compound binds to protein:
- CNR1 (PMID 17041005)

Interactions in context:
- the compound binds to and results in increased activity of CNR1 protein (PMID 18247126)

Compound: methanandamide (MeSH C088155)
